Reaction class: C1y-C8x:O1a-*:C1y+C2y-C8x+C8y; C1y-C8x:O1a-*:C1y+C8y-C8x+C8y
KEGG reaction class RC01667 (atom-type changes at the reaction centre, the different atoms and the matched atoms)

[Substrate-product pairs]
* 19-Hydroxy-8-O-methyltetrangulol / PD116740

[Reactions]
* 19-Hydroxy-8-O-methyltetrangulol <=> PD116740 (R06655)

[Pathways]
* Biosynthesis of type II polyketide products (rn01057)
